Organism: Pseudomonas aeruginosa PAO1
Location: Unknown
General function: protein secretion by the type III secretion system, pathogenesis

Protein: type III export protein PscK (pscK, PA1724)